Relations of Homo sapiens ZNF770 in Comparative Toxicogenomics Database, through Pathway Commons

ZNF770 is affected by (+)-catechin [PMID 24763279]; 2,3,7,8-tetrachlorodibenzodioxine [PMID 29704546]; CH-223191 [PMID 29704546]; Lactic Acid [PMID 30851411]; Resveratrol [PMID 23557933]; aflatoxin M1 [PMID 30928695]; all-trans-retinoic acid [PMID 33167477]; atrazine [PMID 22378314]; geldanamycin [PMID 26705709]; leflunomide [PMID 28988120]; ozone [PMID 35430440]; paracetamol [PMID 21420995]; perfluorononanoic acid [PMID 25812627]; perfluorooctane-1-sulfonic acid [PMID 25812627, 27153767]; silicon dioxide [PMID 25351596]; testosterone [PMID 33359661]; urethane [PMID 28818685]; valproic acid [PMID 23179753, 29154799]; vorinostat [PMID 27188386].